(6Z,9Z,12Z,15Z,18Z)-Tetracosapentaenoyl-CoA (cpd14893) in ModelSEED biochemistry

formula C45H68N7O17P3S, charge -4, mass 1104.0; SMILES CCCCC/C=C\C/C=C\C/C=C\C/C=C\C/C=C\CCCCC(=O)SCCNC(=O)CCNC(=O)[C@H](O)C(C)(C)COP(=O)([O-])OP(=O)([O-])OC[C@H]1O[C@@H](n2cnc3c(N)ncnc32)[C@H](O)[C@@H]1OP(=O)([O-])[O-]; InChIKey XZYNVQDKYRHKFG-QOJZHLSOSA-J

Synonyms: (6Z,9Z,12Z,15Z,18Z)-tetracosa-6,9,12,15,18-pentaenoyl-CoA; (6Z,9Z,12Z,15Z,18Z)-tetracosapentaenoyl-coenzyme A(4-); 3'-phosphonatoadenosine 5'-{3-[(3R)-3-hydroxy-2,2-dimethyl-4-oxo-4-({3-[(2-{[(6Z,9Z,12Z,15Z,18Z)-tetracosa-6,9,12,15,18-pentaenoyl]sulfanyl}ethyl)amino]-3-oxopropyl}amino)butyl] diphosphate}

KEGG C16172; MetaCyc CPD-18491; ChEBI 74084; BiGG tetpent6coa

Formed in:
- FADH2 + (2E,6Z,9Z,12Z,15Z,18Z)-Tetracosahexa-2,6,9,12,15,18-enoyl-CoA => FAD + (6Z,9Z,12Z,15Z,18Z)-Tetracosapentaenoyl-CoA (rxn07740, EC 1.3.3.6)
- O2 + 2 H+ + (9Z,12Z,15Z,18Z)-Tetracosatetraenoyl-CoA + 2 FERROCYTOCHROME-B5 <=> 2 H2O + (6Z,9Z,12Z,15Z,18Z)-Tetracosapentaenoyl-CoA + 2 FERRICYTOCHROME-B5 (rxn42505, EC 1.14.19.3)
- O2 + 2 H+ + (9Z,12Z,15Z,18Z)-Tetracosatetraenoyl-CoA + Donor-H2 <=> 2 H2O + (6Z,9Z,12Z,15Z,18Z)-Tetracosapentaenoyl-CoA + Sulfur-Acceptors (rxn51048)
Consumed in:
- O2 + (6Z,9Z,12Z,15Z,18Z)-Tetracosapentaenoyl-CoA => H2O2 + (2E,6Z,9Z,12Z,15Z,18Z)-Tetracosahexa-2,6,9,12,15,18-enoyl-CoA (rxn43751)
- H+ + Malonyl-CoA + (6Z,9Z,12Z,15Z,18Z)-Tetracosapentaenoyl-CoA <=> CoA + CO2 + (8Z,11Z,14Z,17Z,20Z)-3-oxohexacosapentaenoyl-CoA (rxn59590)